MNXR153281: Carboxyspermidine dehydrogenase

Reaction: putrescine (MNXM118) + L-aspartate 4-semialdehyde (MNXM361) + NADPH (MNXM738702) = NADP(+) (MNXM5) + Carboxyspermidine (MNXM741441) + H2O (WATER)
Not balanced or not checked.
Compounds:
- putrescine (MNXM118; chebi:326268), C4H14N2, charge 2, SMILES [NH3+]CCCC[NH3+]
- L-aspartate 4-semialdehyde (MNXM361; chebi:537519), C4H7NO3, charge 0, SMILES [NH3+][C@@H](CC=O)C(=O)[O-]
- NADPH (MNXM738702; chebi:57783), C21H26N7O17P3, charge -4, SMILES NC(=O)C1=CN([C@@H]2O[C@H](COP(=O)([O-])OP(=O)([O-])OC[C@H]3O[C@@H](N4C=NC5=C4N=CN=C5N)[C@H](OP(=O)([O-])[O-])[C@@H]3O)[C@@H](O)[C@H]2O)C=CC1
- NADP(+) (MNXM5; chebi:58349), C21H25N7O17P3, charge -3, SMILES NC(=O)C1=CC=C[N+]([C@@H]2O[C@H](COP(=O)([O-])OP(=O)([O-])OC[C@H]3O[C@@H](N4C=NC5=C4N=CN=C5N)[C@H](OP(=O)([O-])[O-])[C@@H]3O)[C@@H](O)[C@H]2O)=C1
- Carboxyspermidine (MNXM741441; biggM:cspmd)
- H2O (WATER; mnx:WATER), H2O, charge 0, SMILES [H]O[H]
EC numbers: 1.5.1.43 (carboxynorspermidine synthase)

The same reaction in each source database:
- BiGG CSPMDDH (Carboxyspermidine dehydrogenase): H2O H2O + Nicotinamide adenine dinucleotide phosphate + Carboxyspermidine = L-Aspartate 4-semialdehyde + H+ + Nicotinamide adenine dinucleotide phosphate - reduced + Putrescine
